nicotinate (Homo sapiens): relations recorded in HumanCyc
Pathway Commons derived these pairs by rule from the database's reactions. Any PMIDs belong to those reactions, and may not test the pair.

nicotinate is used to produce nicotinamide; nicotinate D-ribonucleotide(2-); nicotinate-adenine dinucleotide phosphate(4-).
nicotinate reacts with 2'-phospho-cyclic ADP-ribose(3-); 5-O-phosphonato-alpha-D-ribofuranosyl diphosphate(5-).